Heme A biosynthesis in Bacillus cereus (strain ZK / E33L)

Class: Porphyrin-containing compound metabolism

Sub-pathway: heme A from heme O
Step 1 of 1: Heme A synthase, gene ctaA (BCE33L3706), UniProt Q635Y0, EC 1.17.99.9
  Fe(II)-heme o + 2 A + H2O => Fe(II)-heme a + 2 AH2 [RHEA:63388]
  Cofactors: heme b
  Location: Cell membrane; Multi-pass membrane protein
  Evidence for the pathway: by sequence model
